# T-box(Leu) regulon

Organism: Macrococcus caseolyticus JCSC5402
Source: RegPrecise 3
Regulator type: RNA regulatory element
Size: 1 genes in 1 operons
Method: comparative genomics reconstruction; positions are relative to the first gene's start codon

Regulated operons:
- leuS. Element: TTATGATAGATTTAA... at -219 (score 55.3). Genes: leuS (MCCL_1435): Leucyl-tRNA synthetase (EC 6.1.1.4).

Biological process: Amino acid metabolism
Effector: Leu-tRNA
Regulator family: RF00230
Regulog: T-box(Leu) - Staphylococcaceae
